Equation: 1-O-(indol-3-ylacetyl)-beta-D-glucose + myo-inositol = indole-3-acetyl-1D-myo-inositol + D-glucose
Left side:
- 1-O-(indol-3-ylacetyl)-beta-D-glucose [1-O-(indol-3-ylacetyl)-β-D-glucose]: CHEBI:17990; formula C16H19NO7, charge 0; SMILES O=C(Cc1c[nH]c2ccccc12)O[C@@H]1O[C@H](CO)[C@@H](O)[C@H](O)[C@H]1O
- myo-inositol: CHEBI:17268; formula C6H12O6, charge 0; SMILES O[C@H]1[C@H](O)[C@@H](O)[C@H](O)[C@@H](O)[C@H]1O
Right side:
- indole-3-acetyl-1D-myo-inositol [1D-1-O-(indol-3-yl)acetyl-myo-inositol]: CHEBI:15711; formula C16H19NO7, charge 0; SMILES O=C(Cc1c[nH]c2ccccc12)O[C@@H]1[C@H](O)[C@H](O)[C@@H](O)[C@H](O)[C@H]1O
- D-glucose [D-glucopyranose]: CHEBI:4167; formula C6H12O6, charge 0; SMILES OC[C@H]1OC(O)[C@H](O)[C@@H](O)[C@@H]1O
Reaction SMILES (left to right): O=C(C/C1=C/NC2=C1C=CC=C2)O[C@@H]1O[C@H](CO)[C@@H](O)[C@H](O)[C@H]1O.O[C@H]1[C@H](O)[C@@H](O)[C@H](O)[C@@H](O)[C@H]1O>>O=C(C/C1=C/NC2=C1C=CC=C2)O[C@@H]1[C@H](O)[C@H](O)[C@@H](O)[C@H](O)[C@H]1O.OC[C@H]1OC(O)[C@H](O)[C@@H](O)[C@@H]1O
Status: approved, chemically balanced.

Literature: PMID:6446303, PMID:6218801

Enzyme classification: EC 2.3.1.72, indoleacetylglucose--inositol O-acyltransferase
Gene Ontology function: GO:0047194 indoleacetylglucose-inositol O-acyltransferase activity
Cross-references: MetaCyc 2.3.1.72-RXN; KEGG R04333
Rhea entry RHEA:21180.
